4 reactions in ModelSEED biochemistry, ordered through shared intermediates.

1. rxn24308 | RXN-7564.c | 2-Oxoglutarate + L-Arginine <=> L-Glutamate + 2-Oxo-5-guanidinopentanoate
2. rxn16779 | S-adenosyl-L-methionine:5-carbamimidamido-2-oxopentanoate 3-methyltransferase | S-Adenosyl-L-methionine + 2-Oxo-5-guanidinopentanoate <=> S-Adenosyl-homocysteine + H+ + 5-Guanidino-3-methyl-2-oxopentanoate | EC 2.1.1.243
3. rxn21841 | 5-guanidino-3-methyl-2-oxo-pentanoate aminotransferase | H+ + 5-Guanidino-3-methyl-2-oxopentanoate + Aminated-Amine-Donors <=> 3-methylarginine + Deaminated-Amine-Donors | EC 2.6.1.-
4. rxn48311 | unnamed reaction | L-Aspartate + 5-Guanidino-3-methyl-2-oxopentanoate <=> Oxaloacetate + 3-methylarginine | dG'0 -1.2 +/- 0.5 kcal/mol (eQuilibrator)

Name of this MetaCyc pathway: 3-methylarginine biosynthesis
Classes: Antibiotic Biosynthesis; Secondary Metabolite Biosynthesis